Pseudomonas aeruginosa UCBPP-PA14 (BioModels MODEL2106110001): Glycerolipid metabolism
Organism: Pseudomonas aeruginosa UCBPP-PA14
90 reactions and 18 genes.

- 2 Phosphatidylglycerol ditetradecanoyl <-> Glycerol + Myristoylcardiolipin (B. subtilis) in the cytosol. myristoyl-cardiolipin synthase, encoded by cls [PA14_71220] or PA14_70110 or ybhO [PA14_36690]. *JAB 12/19/13 - fatty acid and lipid pathways from Burk mods, GPRs double checked by JAB
- NAD + Glycerol <-> NADH + H+ + D-Glyceraldehyde in the cytosol. Alcohol dehydrogenase (glycerol) (EC 1.1.1.1, 1.1.1.2, 1.1.1.21, 1.1.1.72), encoded by adhC [PA14_17400].
- 2 Dianteisoheptadecanoylphosphatidylglycerol <-> Glycerol + Anteisoheptadecanoylcardiolipin (B. subtilis) in the cytosol. anteisoheptadecanoyl-cardiolipin synthase, encoded by cls [PA14_71220] or PA14_70110 or ybhO [PA14_36690]. *JAB 12/19/13 - fatty acid and lipid pathways from Burk mods, GPRs double checked by JAB
- 2 Dianteisopentadecanoylphosphatidylglycerol <-> Glycerol + Anteisopentadecanoylcardiolipin (B. subtilis) in the cytosol. anteisopentadecanoyl-cardiolipin synthase, encoded by cls [PA14_71220] or PA14_70110 or ybhO [PA14_36690]. *JAB 12/19/13 - fatty acid and lipid pathways from Burk mods, GPRs double checked by JAB
- 2 Diisoheptadecanoylphosphatidylglycerol <-> Glycerol + Isoheptadecanoylcardiolipin (B. subtilis) in the cytosol. isoheptadecanoyl-cardiolipin synthase, encoded by cls [PA14_71220] or PA14_70110 or ybhO [PA14_36690]. *JAB 12/19/13 - fatty acid and lipid pathways from Burk mods, GPRs double checked by JAB
- 2 Diisohexadecanoylphosphatidylglycerol <-> Glycerol + Isohexadecanoylcardiolipin (B. subtilis) in the cytosol. isohexadecanoyl-cardiolipin synthase, encoded by cls [PA14_71220] or PA14_70110 or ybhO [PA14_36690]. *JAB 12/19/13 - fatty acid and lipid pathways from Burk mods, GPRs double checked by JAB
- 2 Diisopentadecanoylphosphatidylglycerol <-> Glycerol + Isopentadecanoylcardiolipin (B. subtilis) in the cytosol. isopentadecanoyl-cardiolipin synthase, encoded by cls [PA14_71220] or PA14_70110 or ybhO [PA14_36690]. *JAB 12/19/13 - fatty acid and lipid pathways from Burk mods, GPRs double checked by JAB
- 2 Diisotetradecanoylphosphatidylglycerol <-> Glycerol + Isotetradecanoylcardiolipin (B. subtilis) in the cytosol. isotetradecanoyl-cardiolipin synthase, encoded by cls [PA14_71220] or PA14_70110 or ybhO [PA14_36690]. *JAB 12/19/13 - fatty acid and lipid pathways from Burk mods, GPRs double checked by JAB
- 2 Phosphatidylglycerol dihexadecanoyl <-> Glycerol + Palmitoylcardiolipin (B. subtilis) in the cytosol. palmitoyl-cardiolipin synthase, encoded by cls [PA14_71220] or PA14_70110 or ybhO [PA14_36690]. *JAB 12/19/13 - fatty acid and lipid pathways from Burk mods, GPRs double checked by JAB
- 2 Phosphatidylglycerol dioctadecanoyl <-> Glycerol + Stearoylcardiolipin (B. subtilis) in the cytosol. stearoyl-cardiolipin synthase, encoded by cls [PA14_71220] or PA14_70110 or ybhO [PA14_36690]. *JAB 12/19/13 - fatty acid and lipid pathways from Burk mods, GPRs double checked by JAB
- ATP + Glycerol <-> ADP + Glycerol-3-phosphate in the cytosol. Glycerol kinase (EC 2.7.1.30), encoded by glpK [PA14_17960] or glpK [PA14_18010] or PA14_45190.
- 0.5 Glycerol-3-phosphate + 0.13 Hexadecenoyl-ACP + 0.03 Octadecanoyl-ACP + 0.33 Palmitoyl-ACP + 0.51 trans-octadec-2-enoyl-[acyl-carrier protein] <-> 0.01 1,2-diacyl-sn-glycerol 3-phosphate + ACP in the cytosol. 1,2-diacyl-sn-glycerol 3-phosphate synthesis, encoded by PA14_00060 and plsB [PA14_16860].
- ATP + 1,2-Diacyl-sn-glycerol <-> ADP + 1,2-diacyl-sn-glycerol 3-phosphate in the cytosol. Diacylglycerol kinase (EC 2.7.1.107), encoded by dgkA [PA14_17675].
- Glycerol-3-phosphate + Hexadecenoyl-ACP -> ACP + 1-hexadec-9-enoyl-sn-glycerol 3-phosphate in the cytosol. glycerol-3-phosphate acyltransferase (C16:1) (EC 2.3.1.15), encoded by PA14_07580 and plsX [PA14_25640]. *JAB 12/12/13 - req. for cpd15532[c] synthesis, direct translation from Burk for lipid pathway GPRs, needs curation based on literature, originally ((BCAL2770 - 3e-22, PlsY and BCAL2879 - 3e-71, PlsX) or (BCAL0991 - 3e-71, PlsX and BCAL2770 - 3e-22, PlsY))
- Hexadecenoyl-ACP + 1-hexadec-9-enoyl-sn-glycerol 3-phosphate -> ACP + 1,2-dihexadec-9-enoyl-sn-glycerol 3-phosphate in the cytosol. 1-hexadec-7-enoyl-sn-glycerol 3-phosphate O-acyltransferase (n-C16:1) (EC 2.3.1.51), encoded by PA14_00060 or PA14_56570 or PA14_31750. *JAB 12/12/13 - req. for cpd15532[c] synthesis, direct translation from Burk for lipid pathway GPRs, needs curation based on literature, originally ((BCAL0901 - 1e-56) or (BCAL3137 - 9e-30) or (BCAL1384 - 3e-38))
- CTP + 1,2-dihexadec-9-enoyl-sn-glycerol 3-phosphate <-> PPi + CDP-1,2-dihexadec-9-enoylglycerol + H+ in the cytosol. CDP-diacylglycerol synthetase (n-C16:1) (EC 2.7.7.41), encoded by cdsA [PA14_17120] or cdsA [PA14_31760]. *JAB 12/12/13 - req. for cpd15532[c] synthesis, direct translation from Burk for lipid pathway GPRs, needs curation based on literature, originally ((BCAL2086 - 3e-24, annotated as cdsA) or (BCAL1383 - 8e-79))
- ATP + 1,2-Diacyl-sn-glycerol dihexadec-9-enoyl <-> ADP + 1,2-dihexadec-9-enoyl-sn-glycerol 3-phosphate in the cytosol. diacylglycerol kinase (n-C16:1) (EC 2.7.1.107), encoded by dgkA [PA14_17675]. *JAB 12/19/13 - fatty acid and lipid pathways from Burk mods, GPRs double checked by JAB
- Glycerol-3-phosphate + Octadecenoyl-ACP -> ACP + 1-octadec-11-enoyl-sn-glycerol 3-phosphate in the cytosol. glycerol-3-phosphate acyltransferase (C18:1) (EC 2.3.1.15), encoded by PA14_07580 and plsX [PA14_25640]. *JAB 12/13/13 - req. for cpd15534[c] synthesis, direct translation from Burk for lipid pathway GPRs, needs curation based on literature, originally ((BCAL2770 - 3e-22, PlsY and BCAL2879 - 3e-71, PlsX) or (BCAL0991 - 3e-71, PlsX and BCAL2770 - 3e-22, PlsY))
- Octadecenoyl-ACP + 1-octadec-11-enoyl-sn-glycerol 3-phosphate -> ACP + 1,2-dioctadec-11-enoyl-sn-glycerol 3-phosphate in the cytosol. 1-octadec-7-enoyl-sn-glycerol 3-phosphate O-acyltransferase (n-C18:1) (EC 2.3.1.51), encoded by PA14_00060 or PA14_56570 or PA14_31750. *JAB 12/13/13 - req. for cpd15534[c] synthesis, direct translation from Burk for lipid pathway GPRs, needs curation based on literature, originally ((BCAL0901 - 1e-56) or (BCAL3137 - 9e-30) or (BCAL1384 - 3e-38))
- CTP + 1,2-dioctadec-11-enoyl-sn-glycerol 3-phosphate <-> PPi + CDP-1,2-dioctadec-11-enoylglycerol + H+ in the cytosol. CDP-diacylglycerol synthetase (n-C18:1) (EC 2.7.7.41), encoded by cdsA [PA14_17120] or cdsA [PA14_31760]. *JAB 12/13/13 - req. for cpd15534[c] synthesis, direct translation from Burk for lipid pathway GPRs, needs curation based on literature, originally ((BCAL2086 - 3e-24, annotated as cdsA) or (BCAL1383 - 8e-79))
- ATP + 1,2-Diacyl-sn-glycerol dioctadec-11-enoyl <-> ADP + 1,2-dioctadec-11-enoyl-sn-glycerol 3-phosphate in the cytosol. diacylglycerol kinase (n-C18:1) (EC 2.7.1.107), encoded by dgkA [PA14_17675]. *JAB 12/19/13 - fatty acid and lipid pathways from Burk mods, GPRs double checked by JAB
- Glycerol-3-phosphate + CDP-1,2-dianteisoheptadecanoylglycerol <-> CMP + Dianteisoheptadecanoylphosphatidylglycerophosphate in the cytosol. anteisoheptadecanoyl-CDPdiacylglycerol:sn-glycerol-3-phosphate 3-phosphatidyltransferase (EC 2.7.8.5), encoded by pgsA [PA14_30670]. *JAB 12/19/13 - fatty acid and lipid pathways from Burk mods, GPRs double checked by JAB
- H2O + Dianteisoheptadecanoylphosphatidylglycerophosphate -> Phosphate + H+ + Dianteisoheptadecanoylphosphatidylglycerol in the cytosol. anteisoheptadecanoyl-Phosphatidylglycerophosphate phosphohydrolase (EC 3.1.3.27), encoded by pgpA [PA14_11470]. *JAB 12/19/13 - fatty acid and lipid pathways from Burk mods, GPRs double checked by JAB
- Glycerol-3-phosphate + CDP-1,2-dianteisopentadecanoylglycerol <-> CMP + Dianteisopentadecanoylphosphatidylglycerophosphate in the cytosol. anteisopentadecanoyl-CDPdiacylglycerol:sn-glycerol-3-phosphate 3-phosphatidyltransferase (EC 2.7.8.5), encoded by pgsA [PA14_30670]. *JAB 12/19/13 - fatty acid and lipid pathways from Burk mods, GPRs double checked by JAB
- H2O + Dianteisopentadecanoylphosphatidylglycerophosphate -> Phosphate + H+ + Dianteisopentadecanoylphosphatidylglycerol in the cytosol. anteisopentadecanoyl-Phosphatidylglycerophosphate phosphohydrolase (EC 3.1.3.27), encoded by pgpA [PA14_11470]. *JAB 12/19/13 - fatty acid and lipid pathways from Burk mods, GPRs double checked by JAB
- Glycerol-3-phosphate + CDP-1,2-diisoheptadecanoylglycerol <-> CMP + Diisoheptadecanoylphosphatidylglycerophosphate in the cytosol. isoheptadecanoyl-CDPdiacylglycerol:sn-glycerol-3-phosphate 3-phosphatidyltransferase (EC 2.7.8.5), encoded by pgsA [PA14_30670]. *JAB 12/19/13 - fatty acid and lipid pathways from Burk mods, GPRs double checked by JAB
- H2O + Diisoheptadecanoylphosphatidylglycerophosphate -> Phosphate + H+ + Diisoheptadecanoylphosphatidylglycerol in the cytosol. isoheptadecanoyl-Phosphatidylglycerophosphate phosphohydrolase (EC 3.1.3.27), encoded by pgpA [PA14_11470]. *JAB 12/19/13 - fatty acid and lipid pathways from Burk mods, GPRs double checked by JAB
- Glycerol-3-phosphate + CDP-1,2-diisohexadecanoylglycerol <-> CMP + Diisohexadecanoylphosphatidylglycerophosphate in the cytosol. isohexadecanoyl-CDPdiacylglycerol:sn-glycerol-3-phosphate 3-phosphatidyltransferase (EC 2.7.8.5), encoded by pgsA [PA14_30670]. *JAB 12/19/13 - fatty acid and lipid pathways from Burk mods, GPRs double checked by JAB
- H2O + Diisohexadecanoylphosphatidylglycerophosphate -> Phosphate + H+ + Diisohexadecanoylphosphatidylglycerol in the cytosol. isohexadecanoyl-Phosphatidylglycerophosphate phosphohydrolase (EC 3.1.3.27), encoded by pgpA [PA14_11470]. *JAB 12/19/13 - fatty acid and lipid pathways from Burk mods, GPRs double checked by JAB
- Glycerol-3-phosphate + CDP-1,2-diisopentadecanoylglycerol <-> CMP + Diisopentadecanoylphosphatidylglycerophosphate in the cytosol. isopentadecanoyl-CDPdiacylglycerol:sn-glycerol-3-phosphate 3-phosphatidyltransferase (EC 2.7.8.5), encoded by pgsA [PA14_30670]. *JAB 12/19/13 - fatty acid and lipid pathways from Burk mods, GPRs double checked by JAB
- H2O + Diisopentadecanoylphosphatidylglycerophosphate -> Phosphate + H+ + Diisopentadecanoylphosphatidylglycerol in the cytosol. isopentadecanoyl-Phosphatidylglycerophosphate phosphohydrolase (EC 3.1.3.27), encoded by pgpA [PA14_11470]. *JAB 12/19/13 - fatty acid and lipid pathways from Burk mods, GPRs double checked by JAB
- Glycerol-3-phosphate + CDP-1,2-diisotetradecanoylglycerol <-> CMP + Diisotetradecanoylphosphatidylglycerophosphate in the cytosol. isotetradecanoyl-CDPdiacylglycerol:sn-glycerol-3-phosphate 3-phosphatidyltransferase (EC 2.7.8.5), encoded by pgsA [PA14_30670]. *JAB 12/19/13 - fatty acid and lipid pathways from Burk mods, GPRs double checked by JAB
- H2O + Diisotetradecanoylphosphatidylglycerophosphate -> Phosphate + H+ + Diisotetradecanoylphosphatidylglycerol in the cytosol. isotetradecanoyl-Phosphatidylglycerophosphate phosphohydrolase (EC 3.1.3.27), encoded by pgpA [PA14_11470]. *JAB 12/19/13 - fatty acid and lipid pathways from Burk mods, GPRs double checked by JAB
- Glycerol-3-phosphate + fa12coa -> CoA + 1-anteisoheptadecanoyl-sn-glycerol 3-phosphate in the cytosol. anteisoheptadecanoyl-glycerol-3-phosphate O-acyltransferase (EC 2.3.1.15), encoded by plsB [PA14_16860] or PA14_07580. *JAB 12/19/13 - fatty acid and lipid pathways from Burk mods, GPRs double checked by JAB
- fa12coa + 1-anteisoheptadecanoyl-sn-glycerol 3-phosphate -> CoA + 1,2-dianteisoheptadecanoyl-sn-glycerol 3-phosphate + H+ in the cytosol. anteisoheptadecanoyl-1-acylglycerol-3-phosphate O-acyltransferase (EC 2.3.1.51), encoded by PA14_00060 or PA14_56570 or PA14_31750. *JAB 12/19/13 - fatty acid and lipid pathways from Burk mods, GPRs double checked by JAB
- CTP + 1,2-dianteisoheptadecanoyl-sn-glycerol 3-phosphate <-> PPi + CDP-1,2-dianteisoheptadecanoylglycerol + H+ in the cytosol. anteisoheptadecanoyl-phosphatidate cytidylyltransferase (EC 2.7.7.41), encoded by cdsA [PA14_17120] or cdsA [PA14_31760]. *JAB 12/19/13 - fatty acid and lipid pathways from Burk mods, GPRs double checked by JAB
- L-Serine + CDP-1,2-dianteisoheptadecanoylglycerol -> CMP + H+ + Dianteisoheptadecanoylphosphatidylserine in the cytosol. anteisoheptadecanoyl-CDPdiacylglycerol-serine O-phosphatidyltransferase (EC 2.7.8.8), encoded by pssA [PA14_62120]. *JAB 12/19/13 - fatty acid and lipid pathways from Burk mods, GPRs double checked by JAB
- ATP + 1,2-Dianteisoheptadecanoyl-sn-glycerol <-> ADP + 1,2-dianteisoheptadecanoyl-sn-glycerol 3-phosphate in the cytosol. anteisoheptadecanoyl-Diacylglycerol kinase (EC 2.7.1.107), encoded by dgkA [PA14_17675]. *JAB 12/19/13 from iBsu1103: Bsu2527, Bsu gene mappings are wrong (peg to locus tag is offset somewhere, but gene identifiers and start sequence location seems to match)
- Glycerol-3-phosphate + fa4coa -> CoA + 1-anteisopentadecanoyl-sn-glycerol 3-phosphate in the cytosol. anteisopentadecanoyl-glycerol-3-phosphate O-acyltransferase (EC 2.3.1.15), encoded by plsB [PA14_16860] or PA14_07580. *JAB 12/19/13 - fatty acid and lipid pathways from Burk mods, GPRs double checked by JAB
- fa4coa + 1-anteisopentadecanoyl-sn-glycerol 3-phosphate -> CoA + 1,2-dianteisopentadecanoyl-sn-glycerol 3-phosphate + H+ in the cytosol. anteisopentadecanoyl-1-acylglycerol-3-phosphate O-acyltransferase (EC 2.3.1.51), encoded by PA14_00060 or PA14_56570 or PA14_31750. *JAB 12/19/13 - fatty acid and lipid pathways from Burk mods, GPRs double checked by JAB
- CTP + 1,2-dianteisopentadecanoyl-sn-glycerol 3-phosphate <-> PPi + CDP-1,2-dianteisopentadecanoylglycerol + H+ in the cytosol. anteisopentadecanoyl-phosphatidate cytidylyltransferase (EC 2.7.7.41), encoded by cdsA [PA14_17120] or cdsA [PA14_31760]. *JAB 12/19/13 - fatty acid and lipid pathways from Burk mods, GPRs double checked by JAB
- L-Serine + CDP-1,2-dianteisopentadecanoylglycerol -> CMP + H+ + Dianteisopentadecanoylphosphatidylserine in the cytosol. anteisopentadecanoyl-CDPdiacylglycerol-serine O-phosphatidyltransferase (EC 2.7.8.8), encoded by pssA [PA14_62120]. *JAB 12/19/13 - fatty acid and lipid pathways from Burk mods, GPRs double checked by JAB
- ATP + 1,2-Dianteisopentadecanoyl-sn-glycerol <-> ADP + 1,2-dianteisopentadecanoyl-sn-glycerol 3-phosphate in the cytosol. anteisopentadecanoyl-Diacylglycerol kinase (EC 2.7.1.107), encoded by dgkA [PA14_17675]. *JAB 12/19/13 from iBsu1103: Bsu2527, Bsu gene mappings are wrong (peg to locus tag is offset somewhere, but gene identifiers and start sequence location seems to match)
- Glycerol-3-phosphate + Dodecanoyl-ACP -> ACP + 1-dodecanoyl-sn-glycerol 3-phosphate in the cytosol. glycerol-3-phosphate acyltransferase (C12:0) (EC 2.3.1.15), encoded by plsB [PA14_16860] or PA14_07580. *JAB 12/19/13 - fatty acid and lipid pathways from Burk mods, GPRs double checked by JAB
- Dodecanoyl-ACP + 1-dodecanoyl-sn-glycerol 3-phosphate -> ACP + 1,2-didodecanoyl-sn-glycerol 3-phosphate in the cytosol. 1-tetradecanoyl-sn-glycerol 3-phosphate O-acyltransferase (n-C12:0) (EC 2.3.1.51), encoded by PA14_00060 or PA14_56570 or PA14_31750. *JAB 12/19/13 - fatty acid and lipid pathways from Burk mods, GPRs double checked by JAB
- CTP + 1,2-didodecanoyl-sn-glycerol 3-phosphate <-> PPi + CDP-1,2-didodecanoylglycerol + H+ in the cytosol. CDP-diacylglycerol synthetase (n-C12:0) (EC 2.7.7.41), encoded by cdsA [PA14_17120] or cdsA [PA14_31760]. *JAB 12/19/13 - fatty acid and lipid pathways from Burk mods, GPRs double checked by JAB
- ATP + 1,2-Diacyl-sn-glycerol didodecanoyl <-> ADP + 1,2-didodecanoyl-sn-glycerol 3-phosphate in the cytosol. diacylglycerol kinase (n-C12:0) (EC 2.7.1.107), encoded by dgkA [PA14_17675]. *JAB 12/19/13 - fatty acid and lipid pathways from Burk mods, GPRs double checked by JAB
- Glycerol-3-phosphate + Myristoyl-ACP -> ACP + 1-tetradecanoyl-sn-glycerol 3-phosphate in the cytosol. glycerol-3-phosphate acyltransferase (C14:0) (EC 2.3.1.15), encoded by plsB [PA14_16860] or PA14_07580. *JAB 12/19/13 - fatty acid and lipid pathways from Burk mods, GPRs double checked by JAB
- Myristoyl-ACP + 1-tetradecanoyl-sn-glycerol 3-phosphate -> ACP + 1,2-ditetradecanoyl-sn-glycerol 3-phosphate in the cytosol. 1-tetradecanoyl-sn-glycerol 3-phosphate O-acyltransferase (n-C14:0) (EC 2.3.1.51), encoded by PA14_00060 or PA14_56570 or PA14_31750. *JAB 12/19/13 - fatty acid and lipid pathways from Burk mods, GPRs double checked by JAB
- CTP + 1,2-ditetradecanoyl-sn-glycerol 3-phosphate <-> PPi + CDP-1,2-ditetradecanoylglycerol + H+ in the cytosol. CDP-diacylglycerol synthetase (n-C14:0) (EC 2.7.7.41), encoded by cdsA [PA14_17120] or cdsA [PA14_31760]. *JAB 12/19/13 - fatty acid and lipid pathways from Burk mods, GPRs double checked by JAB
- ATP + 1,2-Diacyl-sn-glycerol ditetradecanoyl <-> ADP + 1,2-ditetradecanoyl-sn-glycerol 3-phosphate in the cytosol. diacylglycerol kinase (n-C14:0) (EC 2.7.1.107), encoded by dgkA [PA14_17675]. *JAB 12/19/13 - fatty acid and lipid pathways from Burk mods, GPRs double checked by JAB
- Myristoyl-CoA + 1-tetradecanoyl-sn-glycerol 3-phosphate -> CoA + 1,2-ditetradecanoyl-sn-glycerol 3-phosphate + H+ in the cytosol. myristoyl-1-acylglycerol-3-phosphate O-acyltransferase (EC 2.3.1.51), encoded by PA14_00060 or PA14_56570 or PA14_31750. *JAB 12/19/13 - fatty acid and lipid pathways from Burk mods, GPRs double checked by JAB
- Glycerol-3-phosphate + Tetradecenoyl-ACP -> ACP + 1-tetradec-7-enoyl-sn-glycerol 3-phosphate in the cytosol. glycerol-3-phosphate acyltransferase (C14:1) (EC 2.3.1.15), encoded by plsB [PA14_16860] or PA14_07580. *JAB 12/19/13 - fatty acid and lipid pathways from Burk mods, GPRs double checked by JAB
- Tetradecenoyl-ACP + 1-tetradec-7-enoyl-sn-glycerol 3-phosphate -> ACP + 1,2-ditetradec-7-enoyl-sn-glycerol 3-phosphate in the cytosol. 1-tetradec-7-enoyl-sn-glycerol 3-phosphate O-acyltransferase (n-C14:1) (EC 2.3.1.51), encoded by PA14_00060 or PA14_56570 or PA14_31750. *JAB 12/19/13 - fatty acid and lipid pathways from Burk mods, GPRs double checked by JAB
- CTP + 1,2-ditetradec-7-enoyl-sn-glycerol 3-phosphate <-> PPi + CDP-1,2-ditetradec-7-enoylglycerol + H+ in the cytosol. CDP-diacylglycerol synthetase (n-C14:1) (EC 2.7.7.41), encoded by cdsA [PA14_17120] or cdsA [PA14_31760]. *JAB 12/19/13 - fatty acid and lipid pathways from Burk mods, GPRs double checked by JAB
- ATP + 1,2-Diacyl-sn-glycerol ditetradec-7-enoyl <-> ADP + 1,2-ditetradec-7-enoyl-sn-glycerol 3-phosphate in the cytosol. diacylglycerol kinase (n-C14:1) (EC 2.7.1.107), encoded by dgkA [PA14_17675]. *JAB 12/19/13 - fatty acid and lipid pathways from Burk mods, GPRs double checked by JAB
- Glycerol-3-phosphate + Palmitoyl-ACP -> ACP + 1-hexadecanoyl-sn-glycerol 3-phosphate in the cytosol. glycerol-3-phosphate acyltransferase (C16:0) (EC 2.3.1.15), encoded by plsB [PA14_16860] or PA14_07580. *JAB 12/19/13 - fatty acid and lipid pathways from Burk mods, GPRs double checked by JAB
- Palmitoyl-ACP + 1-hexadecanoyl-sn-glycerol 3-phosphate -> ACP + 1,2-dihexadecanoyl-sn-glycerol 3-phosphate in the cytosol. 1-hexadecanoyl-sn-glycerol 3-phosphate O-acyltransferase (n-C16:0) (EC 2.3.1.51), encoded by PA14_00060 or PA14_56570 or PA14_31750. *JAB 12/19/13 - fatty acid and lipid pathways from Burk mods, GPRs double checked by JAB
- CTP + 1,2-dihexadecanoyl-sn-glycerol 3-phosphate <-> PPi + CDP-1,2-dihexadecanoylglycerol + H+ in the cytosol. CDP-diacylglycerol synthetase (n-C16:0) (EC 2.7.7.41), encoded by cdsA [PA14_17120]. *ASB 02/18/15 - PA2536 was removed from the GPR. PA2536 is a probable gene but may not be functional. PA3651 is essential in vitro. For these reasons, we removed PA2536 from the GPR // JAB 12/12/13 - req. for cpd15531[c] synthesis, direct translation from Burk for lipid pathway GPRs, needs curation based on literature, originally ((BCAL2086 - 3e-24, but annotated as cdsA) or (BCAL1383 - 8e-79))
- ATP + 1,2-Diacyl-sn-glycerol dihexadecanoyl <-> ADP + 1,2-dihexadecanoyl-sn-glycerol 3-phosphate in the cytosol. diacylglycerol kinase (n-C16:0) (EC 2.7.1.107), encoded by dgkA [PA14_17675]. *JAB 12/19/13 - fatty acid and lipid pathways from Burk mods, GPRs double checked by JAB
- Palmitoyl-CoA + 1-hexadecanoyl-sn-glycerol 3-phosphate -> CoA + 1,2-dihexadecanoyl-sn-glycerol 3-phosphate in the cytosol. palmitoyl-1-acylglycerol-3-phosphate O-acyltransferase (EC 2.3.1.51), encoded by PA14_00060 or PA14_56570 or PA14_31750. *JAB 12/19/13 - fatty acid and lipid pathways from Burk mods, GPRs double checked by JAB
- Glycerol-3-phosphate + Octadecanoyl-ACP -> ACP + 1-octadecanoyl-sn-glycerol 3-phosphate in the cytosol. glycerol-3-phosphate acyltransferase (C18:0) (EC 2.3.1.15), encoded by plsB [PA14_16860] or PA14_07580. *JAB 12/19/13 - fatty acid and lipid pathways from Burk mods, GPRs double checked by JAB
- Octadecanoyl-ACP + 1-octadecanoyl-sn-glycerol 3-phosphate -> ACP + 1,2-dioctadecanoyl-sn-glycerol 3-phosphate in the cytosol. 1-octadecanoyl-sn-glycerol 3-phosphate O-acyltransferase (n-C18:0) (EC 2.3.1.51), encoded by PA14_00060 or PA14_56570 or PA14_31750. *JAB 12/19/13 - fatty acid and lipid pathways from Burk mods, GPRs double checked by JAB
- CTP + 1,2-dioctadecanoyl-sn-glycerol 3-phosphate <-> PPi + CDP-1,2-dioctadecanoylglycerol + H+ in the cytosol. CDP-diacylglycerol synthetase (n-C18:0) (EC 2.7.7.41), encoded by cdsA [PA14_17120] or cdsA [PA14_31760]. *JAB 12/19/13 - fatty acid and lipid pathways from Burk mods, GPRs double checked by JAB
- ATP + 1,2-Diacyl-sn-glycerol dioctadecanoyl <-> ADP + 1,2-dioctadecanoyl-sn-glycerol 3-phosphate in the cytosol. diacylglycerol kinase (n-C18:0) (EC 2.7.1.107), encoded by dgkA [PA14_17675]. *JAB 12/19/13 - fatty acid and lipid pathways from Burk mods, GPRs double checked by JAB
- strcoa + 1-octadecanoyl-sn-glycerol 3-phosphate -> CoA + 1,2-dioctadecanoyl-sn-glycerol 3-phosphate + H+ in the cytosol. stearoyl-1-acylglycerol-3-phosphate O-acyltransferase (EC 2.3.1.51), encoded by PA14_00060 or PA14_56570 or PA14_31750. *JAB 12/19/13 - fatty acid and lipid pathways from Burk mods, GPRs double checked by JAB
- Glycerol-3-phosphate + fa11coa -> CoA + 1-isoheptadecanoyl-sn-glycerol 3-phosphate in the cytosol. isoheptadecanoyl-glycerol-3-phosphate O-acyltransferase (EC 2.3.1.15), encoded by plsB [PA14_16860] or PA14_07580. *JAB 12/19/13 - fatty acid and lipid pathways from Burk mods, GPRs double checked by JAB
- fa11coa + 1-isoheptadecanoyl-sn-glycerol 3-phosphate -> CoA + 1,2-diisoheptadecanoyl-sn-glycerol 3-phosphate + H+ in the cytosol. isoheptadecanoyl-1-acylglycerol-3-phosphate O-acyltransferase (EC 2.3.1.51), encoded by PA14_00060 or PA14_56570 or PA14_31750. *JAB 12/19/13 - fatty acid and lipid pathways from Burk mods, GPRs double checked by JAB
- CTP + 1,2-diisoheptadecanoyl-sn-glycerol 3-phosphate <-> PPi + CDP-1,2-diisoheptadecanoylglycerol + H+ in the cytosol. isoheptadecanoyl-phosphatidate cytidylyltransferase (EC 2.7.7.41), encoded by cdsA [PA14_17120] or cdsA [PA14_31760]. *JAB 12/19/13 - fatty acid and lipid pathways from Burk mods, GPRs double checked by JAB
- L-Serine + CDP-1,2-diisoheptadecanoylglycerol -> CMP + H+ + Diisoheptadecanoylphosphatidylserine in the cytosol. isoheptadecanoyl-CDPdiacylglycerol-serine O-phosphatidyltransferase (EC 2.7.8.8), encoded by pssA [PA14_62120]. *JAB 12/19/13 - fatty acid and lipid pathways from Burk mods, GPRs double checked by JAB
- ATP + 1,2-Diisoheptadecanoyl-sn-glycerol <-> ADP + 1,2-diisoheptadecanoyl-sn-glycerol 3-phosphate in the cytosol. isoheptadecanoyl-Diacylglycerol kinase (EC 2.7.1.107), encoded by dgkA [PA14_17675]. *JAB 12/19/13 from iBsu1103: Bsu2527, Bsu gene mappings are wrong (peg to locus tag is offset somewhere, but gene identifiers and start sequence location seems to match)
- Glycerol-3-phosphate + fa6coa -> CoA + 1-isohexadecanoyl-sn-glycerol 3-phosphate in the cytosol. isohexadecanoyl-glycerol-3-phosphate O-acyltransferase (EC 2.3.1.15), encoded by plsB [PA14_16860] or PA14_07580. *JAB 12/19/13 - fatty acid and lipid pathways from Burk mods, GPRs double checked by JAB
- fa6coa + 1-isohexadecanoyl-sn-glycerol 3-phosphate -> CoA + 1,2-diisohexadecanoyl-sn-glycerol 3-phosphate + H+ in the cytosol. isohexadecanoyl-1-acylglycerol-3-phosphate O-acyltransferase (EC 2.3.1.51), encoded by PA14_00060 or PA14_56570 or PA14_31750. *JAB 12/19/13 - fatty acid and lipid pathways from Burk mods, GPRs double checked by JAB
- CTP + 1,2-diisohexadecanoyl-sn-glycerol 3-phosphate <-> PPi + CDP-1,2-diisohexadecanoylglycerol + H+ in the cytosol. isohexadecanoyl-phosphatidate cytidylyltransferase (EC 2.7.7.41), encoded by cdsA [PA14_17120] or cdsA [PA14_31760]. *JAB 12/19/13 - fatty acid and lipid pathways from Burk mods, GPRs double checked by JAB
- L-Serine + CDP-1,2-diisohexadecanoylglycerol -> CMP + H+ + Diisohexadecanoylphosphatidylserine in the cytosol. isohexadecanoyl-CDPdiacylglycerol-serine O-phosphatidyltransferase (EC 2.7.8.8), encoded by pssA [PA14_62120]. *JAB 12/19/13 - fatty acid and lipid pathways from Burk mods, GPRs double checked by JAB
- ATP + 1,2-Diisohexadecanoyl-sn-glycerol <-> ADP + 1,2-diisohexadecanoyl-sn-glycerol 3-phosphate in the cytosol. isohexadecanoyl-Diacylglycerol kinase (EC 2.7.1.107), encoded by dgkA [PA14_17675]. *JAB 12/19/13 from iBsu1103: Bsu2527, Bsu gene mappings are wrong (peg to locus tag is offset somewhere, but gene identifiers and start sequence location seems to match)
- Glycerol-3-phosphate + fa3coa -> CoA + 1-isopentadecanoyl-sn-glycerol 3-phosphate in the cytosol. isopentadecanoyl-glycerol-3-phosphate O-acyltransferase (EC 2.3.1.15), encoded by plsB [PA14_16860] or PA14_07580. *JAB 12/19/13 - fatty acid and lipid pathways from Burk mods, GPRs double checked by JAB
- fa3coa + 1-isopentadecanoyl-sn-glycerol 3-phosphate -> CoA + 1,2-diisopentadecanoyl-sn-glycerol 3-phosphate + H+ in the cytosol. isopentadecanoyl-1-acylglycerol-3-phosphate O-acyltransferase (EC 2.3.1.51), encoded by PA14_00060 or PA14_56570 or PA14_31750. *JAB 12/19/13 - fatty acid and lipid pathways from Burk mods, GPRs double checked by JAB
- CTP + 1,2-diisopentadecanoyl-sn-glycerol 3-phosphate <-> PPi + CDP-1,2-diisopentadecanoylglycerol + H+ in the cytosol. isopentadecanoyl-phosphatidate cytidylyltransferase (EC 2.7.7.41), encoded by cdsA [PA14_17120] or cdsA [PA14_31760]. *JAB 12/19/13 - fatty acid and lipid pathways from Burk mods, GPRs double checked by JAB
- L-Serine + CDP-1,2-diisopentadecanoylglycerol -> CMP + H+ + Diisopentadecanoylphosphatidylserine in the cytosol. isopentadecanoyl-CDPdiacylglycerol-serine O-phosphatidyltransferase (EC 2.7.8.8), encoded by pssA [PA14_62120]. *JAB 12/19/13 - fatty acid and lipid pathways from Burk mods, GPRs double checked by JAB
- ATP + 1,2-Diisopentadecanoyl-sn-glycerol <-> ADP + 1,2-diisopentadecanoyl-sn-glycerol 3-phosphate in the cytosol. isopentadecanoyl-Diacylglycerol kinase (EC 2.7.1.107), encoded by dgkA [PA14_17675]. *JAB 12/19/13 from iBsu1103: Bsu2527, Bsu gene mappings are wrong (peg to locus tag is offset somewhere, but gene identifiers and start sequence location seems to match)
- Glycerol-3-phosphate + fa1coa -> CoA + 1-isotetradecanoyl-sn-glycerol 3-phosphate in the cytosol. isotetradecanoyl-glycerol-3-phosphate O-acyltransferase (EC 2.3.1.15), encoded by plsB [PA14_16860] or PA14_07580. *JAB 12/19/13 - fatty acid and lipid pathways from Burk mods, GPRs double checked by JAB
- fa1coa + 1-isotetradecanoyl-sn-glycerol 3-phosphate -> CoA + 1,2-diisotetradecanoyl-sn-glycerol 3-phosphate + H+ in the cytosol. isotetradecanoyl-1-acylglycerol-3-phosphate O-acyltransferase (EC 2.3.1.51), encoded by PA14_00060 or PA14_56570 or PA14_31750. *JAB 12/19/13 - fatty acid and lipid pathways from Burk mods, GPRs double checked by JAB
- CTP + 1,2-diisotetradecanoyl-sn-glycerol 3-phosphate <-> PPi + CDP-1,2-diisotetradecanoylglycerol + H+ in the cytosol. isotetradecanoyl-phosphatidate cytidylyltransferase (EC 2.7.7.41), encoded by cdsA [PA14_17120] or cdsA [PA14_31760]. *JAB 12/19/13 - fatty acid and lipid pathways from Burk mods, GPRs double checked by JAB
- L-Serine + CDP-1,2-diisotetradecanoylglycerol -> CMP + H+ + Diisotetradecanoylphosphatidylserine in the cytosol. isotetradecanoyl-CDPdiacylglycerol-serine O-phosphatidyltransferase (EC 2.7.8.8), encoded by pssA [PA14_62120]. *JAB 12/19/13 - fatty acid and lipid pathways from Burk mods, GPRs double checked by JAB
- ATP + 1,2-Diisotetradecanoyl-sn-glycerol <-> ADP + 1,2-diisotetradecanoyl-sn-glycerol 3-phosphate in the cytosol. isotetradecanoyl-Diacylglycerol kinase (EC 2.7.1.107), encoded by dgkA [PA14_17675]. *JAB 12/19/13 from iBsu1103: Bsu2527, Bsu gene mappings are wrong (peg to locus tag is offset somewhere, but gene identifiers and start sequence location seems to match)
- Glycerol-3-phosphate + Myristoyl-CoA -> CoA + 1-tetradecanoyl-sn-glycerol 3-phosphate in the cytosol. myristoyl-glycerol-3-phosphate O-acyltransferase (EC 2.3.1.15), encoded by plsB [PA14_16860] or PA14_07580. *JAB 12/19/13 - fatty acid and lipid pathways from Burk mods, GPRs double checked by JAB
- Glycerol-3-phosphate + Palmitoyl-CoA -> CoA + 1-hexadecanoyl-sn-glycerol 3-phosphate in the cytosol. palmitoyl-glycerol-3-phosphate O-acyltransferase (EC 2.3.1.15), encoded by plsB [PA14_16860] or PA14_07580. *JAB 12/19/13 - fatty acid and lipid pathways from Burk mods, GPRs double checked by JAB
- Glycerol-3-phosphate + strcoa -> CoA + 1-octadecanoyl-sn-glycerol 3-phosphate in the cytosol. stearoyl-glycerol-3-phosphate O-acyltransferase (EC 2.3.1.15), encoded by plsB [PA14_16860] or PA14_07580. *JAB 12/19/13 - fatty acid and lipid pathways from Burk mods, GPRs double checked by JAB
- ATP + Glycerate <-> ADP + 3-Phosphoglycerate in the cytosol. Glycerate kinase (EC 2.7.1.31), encoded by PA14_50760.

Genes: adhC, PA14_00060, PA14_56570, PA14_31750, cdsA, cls, PA14_70110, ybhO, plsB, PA14_07580, plsX, glpK, PA14_45190, PA14_50760, pgsA, dgkA, pgpA, pssA